Caption: (A) Low cognitive demands in working memory: Activation of the pathway from area 46 to area 9 predominantly engages CR neurons (via 46-cr), which disinhibit pyramidal neurons. This pathway is consistent with disinhibiting activity in area 9 and enhancing relevant signals (large green triangle). Innervation of CB neurons is low, but a few may be activated (via 46-cb); this pathway is consistent with suppressing moderate noise (small green triangle).(B) High cognitive demand: The pathways from area 46 and ACC (area 32) may act in synergy. When noise increases during high cognitive demands, suppression engaged by the area 46 pathway may not be enough. ACC may be recruited to suppress excessive noise by strongly activating CB neurons through efficient large boutons (via 32-cb). ACC may also engage CR neurons to further disinhibit the relevant signal drowned out by excessive noise (via 32-cr).(C) High cognitive demand: Large ACC boutons may overpower the effects of small area 46 boutons to reverse decisions. CB inhibitory neurons activated by large boutons from ACC (32-cb) may overpower CR disinhibitory neurons engaged by small boutons from area 46 (46-cr) to suppress a previous signal (green, old signal). CR disinhibitory neurons may be recruited by large boutons from ACC (32-cr), overpowering CB neurons engaged by area 46 (46-cb) to enhance a new signal. In addition, the two pathways may recruit PV inhibitory neurons (46-pv and 32-pv), potentially shifting the temporal dynamics to reverse the response, with the large boutons from ACC acting as drivers (32-pv).
Paper: Synapses with inhibitory neurons differentiate anterior cingulate from dorsolateral prefrontal pathways associated with cognitive control. M. Medalla, et al. Neuron. ;61(4):609-620. PMC2804928, F7
Pathway figure: Synapses with inhibitory neurons differentiate anterior cingulate from dorsolateral prefrontal pathways associated with cognitive control
